Organism: Homo sapiens

Subunits
Mediator of RNA polymerase II transcription subunit 1 (MED1, UniProt Q15648). Component of the Mediator complex, a coactivator involved in the regulated transcription of nearly all RNA polymerase II-dependent genes. Mediator functions as a bridge to convey information from gene-specific regulatory proteins to the basal RNA polymerase II transcription machinery. Mediator is recruited to promoters by direct interactions with regulatory proteins and serves as a scaffold for the assembly of a functional preinitiation complex with RNA polymerase II and the general transcription factors.
Mediator of RNA polymerase II transcription subunit 14 (MED14, UniProt O60244). Component of the Mediator complex, a coactivator involved in the regulated transcription of nearly all RNA polymerase II-dependent genes. Mediator functions as a bridge to convey information from gene-specific regulatory proteins to the basal RNA polymerase II transcription machinery. Mediator is recruited to promoters by direct interactions with regulatory proteins and serves as a scaffold for the assembly of a functional preinitiation complex with RNA polymerase II and the general transcription factors.
Mediator of RNA polymerase II transcription subunit 17 (MED17, UniProt Q9NVC6). Component of the Mediator complex, a coactivator involved in the regulated transcription of nearly all RNA polymerase II-dependent genes. Mediator functions as a bridge to convey information from gene-specific regulatory proteins to the basal RNA polymerase II transcription machinery. Mediator is recruited to promoters by direct interactions with regulatory proteins and serves as a scaffold for the assembly of a functional preinitiation complex with RNA polymerase II and the general transcription factors.
Mediator of RNA polymerase II transcription subunit 23 (MED23, UniProt Q9ULK4). Required for transcriptional activation subsequent to the assembly of the preinitiation complex (By similarity). Component of the Mediator complex, a coactivator involved in the regulated transcription of nearly all RNA polymerase II-dependent genes. Mediator functions as a bridge to convey information from gene-specific regulatory proteins to the basal RNA polymerase II transcription machinery. Mediator is recruited to promoters by direct interactions with regulatory proteins and serves as a scaffold for the assembly of a functional preinitiation complex with RNA polymerase II and the general transcription factors. Required for transcriptional activation by adenovirus E1A protein. Required for ELK1-dependent transcriptional activation in response to activated Ras signaling.
Mediator of RNA polymerase II transcription subunit 24 (MED24, UniProt O75448). Component of the Mediator complex, a coactivator involved in the regulated transcription of nearly all RNA polymerase II-dependent genes. Mediator functions as a bridge to convey information from gene-specific regulatory proteins to the basal RNA polymerase II transcription machinery. Mediator is recruited to promoters by direct interactions with regulatory proteins and serves as a scaffold for the assembly of a functional preinitiation complex with RNA polymerase II and the general transcription factors.
Mediator of RNA polymerase II transcription subunit 26 (MED26, UniProt O95402). Component of the Mediator complex, a coactivator involved in the regulated transcription of nearly all RNA polymerase II-dependent genes. Mediator functions as a bridge to convey information from gene-specific regulatory proteins to the basal RNA polymerase II transcription machinery. Mediator is recruited to promoters by direct interactions with regulatory proteins and serves as a scaffold for the assembly of a functional preinitiation complex with RNA polymerase II and the general transcription factors.
Mediator of RNA polymerase II transcription subunit 27 (MED27, UniProt Q6P2C8). Component of the Mediator complex, a coactivator involved in the regulated transcription of nearly all RNA polymerase II-dependent genes. Mediator functions as a bridge to convey information from gene-specific regulatory proteins to the basal RNA polymerase II transcription machinery. Mediator is recruited to promoters by direct interactions with regulatory proteins and serves as a scaffold for the assembly of a functional preinitiation complex with RNA polymerase II and the general transcription factors.
Mediator of RNA polymerase II transcription subunit 7 (MED7, UniProt O43513). Component of the Mediator complex, a coactivator involved in the regulated transcription of nearly all RNA polymerase II-dependent genes. Mediator functions as a bridge to convey information from gene-specific regulatory proteins to the basal RNA polymerase II transcription machinery. Mediator is recruited to promoters by direct interactions with regulatory proteins and serves as a scaffold for the assembly of a functional preinitiation complex with RNA polymerase II and the general transcription factors.

Enzyme or complex: CRSP complex 1